CPT2 (carnitine palmitoyltransferase 2)
Signalling relations curated in SPIKE. Organism: Homo sapiens.

- Interacts with: ATP6V0D1 (IP) [PMID 16713569]